Organism: Rattus norvegicus
Source: CORUM
Cell line: embryonic rat brain
Purification: anti bait coimmunoprecipitation
Reference: PMID 10947987

Subunits (3):
- Ctnnb1 (catenin beta 1): Catenin beta-1
- Apc (APC regulator of WNT signaling pathway): Adenomatous polyposis coli protein
- Arhgef4 (Rho guanine nucleotide exchange factor 4): Protein Arhgef4

Complex: APC-Asef-beta-catenin complex
Synonyms: APC-Arhgef4-beta-catenin complex
